MNXR105160: Uridylate kinase (dUMP), mitochondrial

Reaction: dUMP (MNXM234) + ATP (MNXM3) = ADP (MNXM40333) + dUDP (MNXM572)
Mass and charge balanced.
EC numbers: 2.7.4.13 ((deoxy)nucleoside-phosphate kinase); 2.7.4.14 (UMP/CMP kinase); 2.7.4.4 (nucleoside-phosphate kinase); 2.7.4.9 (dTMP kinase)

The same reaction in each source database:
- BiGG URIDK2m (Uridylate kinase (dUMP), mitochondrial): ADP C10H12N5O10P2 + DUDP C9H11N2O11P2 = ATP C10H12N5O13P3 + DUMP C9H11N2O8P
- BiGG URIDK2r (Uridylate kinase (dUMP)): ADP C10H12N5O10P2 + DUDP C9H11N2O11P2 = ATP C10H12N5O13P3 + DUMP C9H11N2O8P
- BiGG URIDK2rn (Uridylate kinase dUMP nuclear): ADP C10H12N5O10P2 + DUDP C9H11N2O11P2 = ATP C10H12N5O13P3 + DUMP C9H11N2O8P
- KEGG R02098 (ATP:dUMP phosphotransferase): ATP + dUMP <=> ADP + dUDP
- MetaCyc RXN-14122: ATP + dUMP => ADP + dUDP
- Rhea 30655: dUMP + ATP = dUDP + ADP
- SABIO-RK 499: ATP + dUMP = ADP + dUDP
- ModelSEED rxn01517 (ATP:dUMP phosphotransferase; R02098; uridylate kinase (dUMP); uridylatekinase-dUMP): ATP + H+ + dUMP = ADP + dUDP
- ModelSEED rxn30447 (uridylate kinase (dUMP), nuclear; ATP:dUMP phosphotransferase; URIDK2rn; uridylate kinase (dUMP); uridylatekinase-dUMP): ATP + H+ + dUMP = ADP + dUDP
- VMH URIDK2: ATP + dUMP => ADP + dUDP
- VMH URIDK2m: ATP + dUMP => ADP + dUDP
- VMH URIDK3: ATP + dUMP => ADP + dUDP
